# yidL

Organism: Escherichia coli K-12 MG1655
Source: RegulonDB 14.5
Location: 3860283-3861176, forward strand
Promoter sequences: the transcription start is the capital letter

Genes in order:
1. yidL (b3680): putative DNA-binding transcriptional regulator YidL

Transcription units:
- yidL, from promoter yidLp, start -30 from yidL, sequence agattcttaaaatacaaacgtcgtatccctgaacggattgttttctgttaagttcaggttGtgagcataattcgccggagg; activated by RcsB-BglJ. Weak evidence.
